cellulose degradation locus of uncultured bacterium Contig1529 (PUL0221)

Experimentally studied polysaccharide utilization locus (dbCAN-PUL).
Substrate: cellulose
Direction: degradation
Organism: uncultured bacterium Contig1529
Genome: KC246798.1, 14700-34417
Loci: AHF24576.1-AHF24585.1
Evidence: fosmid library screen
PMID: 24223817
CAZyme families: GH105,GH3,GH35,GH5_4
Paper: Metagenomic insights into the carbohydrate-active enzymes carried by the microorganisms adhering to solid digesta in the rumen of cows. 24223817, PLoS One. 2013 Nov 5;8(11):e78507. doi: 10.1371/journal.pone.0078507. eCollection 2013.

The ruminal microbial community is a unique source of enzymes that underpin the conversion of cellulosic biomass. In this study, the microbial consortia adherent on solid digesta in the rumen of Jersey cattle were subjected to an activity-based metagenomic study to explore the genetic diversity of carbohydrolytic enzymes in Jersey cows, with a particular focus on cellulases and xylanases. Pyrosequencing and bioinformatic analyses of 120 carbohydrate-active fosmids identified genes encoding 575 putative Carbohydrate-Active Enzymes (CAZymes) and proteins putatively related to transcriptional regulation, transporters, and signal transduction coupled with polysaccharide degradation and metabolism. Most of these genes shared little similarity to sequences archived in databases. Genes that were predicted to encode glycoside hydrolases (GH) involved in xylan and cellulose hydrolysis (e.g., GH3, 5, 9, 10, 39 and 43) were well represented. A new subfamily (S-8) of GH5 was identified from contigs assigned to Firmicutes. These subfamilies of GH5 proteins also showed significant phylum-dependent distribution. A number of polysaccharide utilization loci (PULs) were found, and two of them contained genes encoding Sus-like proteins and cellulases that have not been reported in previous metagenomic studies of samples from the rumens of cows or other herbivores. Comparison with the large metagenomic datasets previously reported of other ruminant species (or cattle breeds) and wallabies showed that the rumen microbiome of Jersey cows might contain differing CAZymes. Future studies are needed to further explore how host genetics and diets affect the diversity and distribution of CAZymes and utilization of plant cell wall materials.

Genes in order:

AHF24576.1, 1-1761 (-): CAZyme, GH35
AHF24577.1, 1766-3097 (-): WD40 domain-containing protein
AHF24578.1, 3118-4506 (-): CAZyme, GH105
AHF24579.1, 4884-6794 (+): hypothetical protein
beta-glucosidase, 6844-9081 (+): CAZyme, GH3
cellulase, 9687-11261 (-): CAZyme, GH5_4
AHF24582.1, 11378-13099 (-): putative polygalacturonase
AHF24583.1, 13144-14862 (-): RagB/SusD domain protein
AHF24584.1, 14892-17690 (-): transporter, TC 1.B.14.6.1
AHF24585.1, 17727-17727 (-): SusD family protein